An enzyme

[Reaction]
  4-coumaroyl-CoA + agmatine = CoA + N-(4-guanidinobutyl)-4-hydroxycinnamamide

[Reactions in KEGG]
  Feruloyl-CoA + Agmatine <=> CoA + Feruloylagmatine (R09255)
  p-Coumaroyl-CoA + Agmatine <=> p-Coumaroylagmatine + CoA (R01617)

[Substrates]
  4-coumaroyl-CoA; agmatine

[Products]
  CoA; N-(4-guanidinobutyl)-4-hydroxycinnamamide

[Pathways]
  Biosynthesis of various plant secondary metabolites (map00999)
  Metabolic pathways (map01100)
  Biosynthesis of secondary metabolites (map01110)

This enzyme is agmatine N4-coumaroyltransferase.
EC 2.3.1.64
Class: Transferases > Acyltransferases > Transferring groups other than aminoacyl groups
Systematic name: 4-coumaroyl-CoA:agmatine N4-coumaroyltransferase
Also called: p-coumaroyl-CoA-agmatine N-p-coumaroyltransferase; agmatine coumaroyltransferase; 4-coumaroyl-CoA:agmatine 4-N-coumaroyltransferase

[Orthologs]
  agmatine coumaroyltransferase (ACT, K14329): Arabidopsis AACT1

[History]
  EC 2.3.1.64 created 1983

[References]
  Bird et al. The biosynthesis of coumarylagmatine in barley seedlings. Phytochemistry 20:2345-2346 (1981)
